egl-8, Protein EGL-8 (Caenorhabditis elegans)
=============================================

Lipid-related gene in the LIPID MAPS Proteome Database (LMP007876). Gene ID 178537. UniProt G5EBH0.

Synonyms: CELE_B0348.4
Catalytic Activity: 1-phosphatidyl-1D-myo-inositol 4,5- bisphosphate + H(2)O = 1D-myo-inositol 1,4,5-trisphosphate + diacylglycerol.
Cofactor: Name=Ca(2+); Xref=ChEBI:CHEBI:29108; Evidence= ;
Disruption Phenotype: Mutant worms are similar in size to the wild-type but animals are bloated with eggs due to defective egg laying with decreased body flexion and sluggish locomotion. They have defects in the posterior body contraction step of the defecation motor program and become sluggish in the presence of exogenous betaine. Animals are resistant to aldicarb, a carbamate insecticide. Simultaneous knockout of egl-8 and snf-3 results in uncoordinated, hypercontracted and paralyzed animals. {ECO:0000269 PubMed:10571227, ECO:0000269 PubMed:10571228, ECO:0000269 PubMed:24212673}.
Function: The production of the second messenger molecules diacylglycerol (DAG) and inositol 1,4,5-trisphosphate (IP3) is mediated by activated phosphatidylinositol-specific phospholipase C enzymes. Required in the nervous system to modulate neuronal activity. Facilitates synaptic transmission at neuromuscular junctions by regulating the release of acetylcholine from the motor neurons and thus affecting locomotion. Plays a role in efficient egg laying and defecation. {ECO:0000250 UniProtKB:P10687, ECO:0000269 PubMed:10571227, ECO:0000269 PubMed:10571228, ECO:0000269 PubMed:24212673}.
Similarity: Contains 1 C2 domain. {ECO:0000255 PROSITE- ProRule:PRU00041}.
Similarity: Contains 1 PI-PLC X-box domain. {ECO:0000255 PROSITE- ProRule:PRU00270}.
Similarity: Contains 1 PI-PLC Y-box domain. {ECO:0000255 PROSITE- ProRule:PRU00271}.
Subcellular Location: Perikaryon . Cell projection, axon . Cell junction, synapse . Cell junction, adherens junction . Note=Present in neuronal cell somas and axon processes of the nerve ring in head ganglia. Present in the adherens junction of intestinal cells.
Tissue Specificity: Expressed in most or all neurons with high expression in the head and tail ganglia and low expression in the motor neurons of the ventral cord. Expressed in the intestine (at protein level). {ECO:0000269 PubMed:10571227, ECO:0000269 PubMed:10571228}.
GO function: calcium ion binding (IEA); phosphatidylinositol phospholipase C activity (IEA); signal transducer activity (IEA)
GO process: chemotaxis (IGI); dopamine receptor signaling pathway (IMP); intracellular signal transduction (IEA); lipid catabolic process (IEA); positive regulation of acetylcholine secretion, neurotransmission (IMP); positive regulation of locomotion (IMP); protein localization to synapse (IGI); regulation of locomotion (IGI); regulation of oviposition (IMP); regulation of pharyngeal pumping (IMP); thermotaxis (IGI)
GO component: cell junction (IEA); cell projection (IEA); plasma membrane (IDA); synapse (IEA)
Domains: C2 domain; EF-hand domain pair; PLC-like phosphodiesterase, TIM beta/alpha-barrel domain; Phosphatidylinositol-4, 5-bisphosphate phosphodiesterase beta, conserved site; Phosphoinositide phospholipase C family; Phospholipase C, phosphatidylinositol-specific , X domain; Phospholipase C, phosphatidylinositol-specific, Y domain; Phospholipase C, phosphoinositol-specific, EF-hand-like